MNXR136870: enoyl-coa hydratase (c6:1(c4))

Reaction: trans,trans-hex-2,4-enoyl-coa (MNXM13059) + H2O (WATER) = trans-3-hydroxyhex-4-enoyl-coa (MNXM13093)
Not balanced or not checked.

The same reaction in each source database:
- ModelSEED rxn12289 (enoyl-coa hydratase (c6:1(c4)); C6:1(C4)-2ENOYLCOA-HYDRATASE-RXN): H2O + trans,trans-hex-2,4-enoyl-coa = trans-3-hydroxyhex-4-enoyl-coa
